Rrp1b (MGI:MGI:1919712)
GO-CAM causal activity model. Organism: Mus musculus.

Annotated activities:
- Rrp1b has protein binding; input Ybx3 [physical interaction: PMID 19710015]
- Rrp1b has protein binding; input Npm1 [physical interaction: PMID 19710015]
- Rrp1b has protein binding; input H1f10 [physical interaction: PMID 19710015]
- Rrp1b has protein binding; input Parp1 [physical interaction: PMID 19710015]
- Rrp1b has protein binding; input Trim28 [physical interaction: PMID 19710015]
- Rrp1b has protein binding; input Nucleolin [physical interaction: PMID 19710015]
Other statements:
- Rrp1b (located in euchromatin) [direct assay: PMID 19710015]
- Rrp1b (located in heterochromatin) [direct assay: PMID 19710015]
- Rrp1b (located in nucleus) [direct assay: PMID 19710015]